Curated chemical-gene interactions, Comparative Toxicogenomics Database
Organism: Homo sapiens

The compound results in increased expression of mRNA:
- ATG101, ATG12, ATG14, ATG16L1, ATG2B, ATG3, ATG4A, ATG5, ATG9B, GABARAPL1, GABARAPL2, MAP1LC3A, MAP1LC3B, MAP1LC3B2, MAP1LC3C, RB1CC1, ULK2 (PMID 33609687)
- NFKBIA, TNFAIP3 (PMID 32035082)
- CDKN1A (PMID 25748550)

The compound results in decreased expression of mRNA:
- ATG16L2, WIPI1 (PMID 33609687)
- BIRC3, XIAP (PMID 32035082)
- DDIT3 (PMID 24136188)

The compound results in increased phosphorylation of protein:
- AKT1, MAPK1, MAPK3, MAPK8 (PMID 33609687)

The compound results in increased cleavage of protein:
- CASP3, PARP1 (PMID 33609687)

The compound results in decreased activity of protein:
- CYP19A1 (PMID 26141389)
- TOP2A (PMID 24817034)

The compound results in increased expression of protein:
- NFKBIA, TNFAIP3 (PMID 32035082)

The compound results in decreased expression of protein:
- BIRC2 (PMID 32035082)

The compound results in increased activity of protein:
- CASP3 (PMID 30876886)

The compound results in increased expression of protein modified form:
- H2AX (PMID 25748550)

The compound affects the localization of protein:
- RELA (PMID 32035082)

The compound results in decreased uptake of protein:
- TNF (PMID 19638433)

Interactions in context:
- TNF protein promotes the reaction [the compound results in increased phosphorylation of AKT1 protein] (PMID 33609687)
- [the compound co-treated with TNF protein] results in increased expression of ATG10 mRNA (PMID 33609687)
- TNF protein inhibits the reaction [the compound results in increased expression of ATG14 mRNA] (PMID 33609687)
- [the compound co-treated with TNF protein] results in increased expression of ATG16L1 mRNA (PMID 33609687)
- [the compound co-treated with TNF protein] results in increased expression of ATG2A mRNA (PMID 33609687)
- [the compound co-treated with TNF protein] results in increased expression of ATG3 mRNA (PMID 33609687)
- [the compound co-treated with TNF protein] results in increased expression of ATG4A mRNA (PMID 33609687)
- [the compound co-treated with TNF protein] results in decreased expression of ATG4C mRNA (PMID 33609687)
- ATG5 protein affects the reaction [the compound results in increased cleavage of CASP3 protein] (PMID 33609687)
- ATG5 protein affects the reaction [the compound results in increased cleavage of PARP1 protein] (PMID 33609687)
- ATG5 protein affects the reaction [the compound results in increased phosphorylation of MAPK1 protein] (PMID 33609687)
- ATG5 protein affects the reaction [the compound results in increased phosphorylation of MAPK3 protein] (PMID 33609687)
- ATG5 protein affects the reaction [the compound results in increased phosphorylation of MAPK8 protein] (PMID 33609687)
- ATG5 protein affects the susceptibility to the compound (PMID 33609687)
- TNF protein inhibits the reaction [the compound results in increased expression of ATG5 mRNA] (PMID 33609687)
- TNF protein promotes the reaction [the compound results in increased expression of ATG9B mRNA] (PMID 33609687)
- the compound promotes the reaction [TNF protein results in increased expression of ATG9B mRNA] (PMID 33609687)
- 4-cyclohexylmethoxy-5-nitrosopyrimidine-2,6-diamine inhibits the reaction [[the compound co-treated with TNF protein] results in increased phosphorylation of ATR protein] (PMID 25748550)
- 4-cyclohexylmethoxy-5-nitrosopyrimidine-2,6-diamine inhibits the reaction [the compound results in increased phosphorylation of ATR protein] (PMID 25748550)
- [the compound co-treated with TNF protein] results in increased phosphorylation of and results in increased activity of ATR protein (PMID 25748550)
- the compound results in increased phosphorylation of and results in increased activity of ATR protein (PMID 25748550)
- U 0126 inhibits the reaction [the compound results in increased activity of ATR protein] (PMID 25748550)
- [the compound co-treated with TNF protein] results in decreased expression of BIRC2 mRNA (PMID 32035082)
- [the compound co-treated with TNF protein] results in increased expression of BIRC3 mRNA (PMID 32035082)
- [TNF protein co-treated with IL6 protein co-treated with IL1B protein] promotes the reaction [the compound results in increased activity of CASP3 protein] (PMID 30876886)
- [TNF protein co-treated with the compound] results in increased activity of CASP3 protein (PMID 25748550)
- [the compound co-treated with IL1B protein] results in increased activity of CASP3 protein (PMID 30876886)
- [the compound co-treated with IL6 protein] results in increased activity of CASP3 protein (PMID 30876886)
- [the compound co-treated with [TNF protein co-treated with IL6 protein co-treated with IL1B protein]] results in increased activity of CASP3 protein (PMID 30876886)
- [the compound co-treated with TNF protein] results in increased activity of CASP3 protein (PMID 24097668, 30876886)
- U 0126 inhibits the reaction [[TNF protein co-treated with the compound] results in increased activity of CASP3 protein] (PMID 25748550)
- [the compound co-treated with TNF protein] results in increased activity of CASP8 protein (PMID 24097668)
- [the compound co-treated with TNF protein] results in increased activity of CASP9 protein (PMID 24097668)
- Sirolimus inhibits the reaction [[the compound co-treated with TNF protein] results in increased phosphorylation of EIF4EBP1 protein] (PMID 33609687)
- [the compound co-treated with TNF protein] results in increased phosphorylation of EIF4EBP1 protein (PMID 33609687)
- [the compound co-treated with TNF protein] results in increased expression of GABARAPL1 mRNA (PMID 33609687)
- TNF protein inhibits the reaction [the compound results in increased expression of GABARAPL2 mRNA] (PMID 33609687)
- benzyloxycarbonyl-valyl-alanyl-aspartic acid analog inhibits the reaction [[TNF protein co-treated with the compound] results in increased expression of H2AX protein modified form] (PMID 25748550)
- benzyloxycarbonyl-valyl-alanyl-aspartic acid analog inhibits the reaction [the compound results in increased expression of H2AX protein modified form] (PMID 25748550)
- [TNF protein co-treated with the compound] results in increased expression of H2AX protein modified form (PMID 25748550)
- TNF protein promotes the reaction [the compound results in increased expression of H2AX protein modified form] (PMID 25748550)
- [the compound co-treated with TNF protein] results in increased expression of ICAM1 mRNA (PMID 32035082)
- [IFNG protein co-treated with IL1A protein co-treated with TNF protein co-treated with lipopolysaccharide, Escherichia coli O111 B4] results in increased susceptibility to the compound (PMID 19362101)
- [IL6 protein co-treated with IL1A protein co-treated with TNF protein co-treated with lipopolysaccharide, Escherichia coli O111 B4] results in increased susceptibility to the compound (PMID 19362101)
- [the compound co-treated with IL1B protein] affects the localization of SELE protein (PMID 10822086)
- [the compound co-treated with IL1B protein] results in increased expression of SELE mRNA (PMID 10822086)
- the compound promotes the reaction [IL1B protein results in increased secretion of SELE protein] (PMID 10822086)
- TNF protein inhibits the reaction [the compound results in increased expression of MAP1LC3A mRNA] (PMID 33609687)
- benzyloxycarbonylleucyl-leucyl-leucine aldehyde inhibits the reaction [the compound results in increased expression of and results in increased lipidation of MAP1LC3B protein] (PMID 33609687)
- TNF protein inhibits the reaction [the compound results in increased expression of and results in increased lipidation of MAP1LC3B protein] (PMID 33609687)
- [the compound co-treated with TNF protein] results in increased expression of MAP1LC3B mRNA (PMID 33609687)
- the compound results in increased expression of and results in increased lipidation of MAP1LC3B protein (PMID 33609687)
- TNF protein inhibits the reaction [the compound results in increased expression of MAP1LC3B2 mRNA] (PMID 33609687)
- TNF protein inhibits the reaction [the compound results in increased expression of MAP1LC3C mRNA] (PMID 33609687)
- [the compound co-treated with TNF protein] results in increased phosphorylation of MAPK1 protein (PMID 32035082)
- [the compound co-treated with TNF protein] results in increased phosphorylation of MAPK3 protein (PMID 32035082)
- [the compound co-treated with TNF protein] results in increased expression of NFKBIA mRNA (PMID 32035082)
- TNF protein inhibits the reaction [the compound results in increased expression of RB1CC1 mRNA] (PMID 33609687)
- the compound affects the reaction [TNF protein affects the localization of RELA protein modified form] (PMID 32035082)
- the compound affects the reaction [TNF protein results in increased phosphorylation of RELA protein] (PMID 32035082)
- [the compound co-treated with TNF protein] results in increased phosphorylation of RPS6KB1 protein (PMID 33609687)
- [the compound co-treated with TNF protein] results in decreased expression of SNX4 mRNA (PMID 33609687)
- TNF protein results in increased susceptibility to the compound (PMID 25748550)
- [the compound co-treated with TNF protein] results in decreased expression of XIAP mRNA (PMID 32035082)
- [the compound co-treated with TNF protein] results in increased expression of TNFAIP3 mRNA (PMID 32035082)
- [the compound co-treated with TNF protein] results in increased expression of TNFAIP3 protein (PMID 32035082)
- [the compound co-treated with TNF protein] results in increased expression of ULK2 mRNA (PMID 33609687)

Effects on cell and tissue processes:
- [the compound co-treated with TNF protein] results in increased activation of cysteine-type endopeptidase activity involved in apoptotic process, in Hep G2 Cells (PMID 24097668)
- [the compound co-treated with TNF protein] results in increased apoptotic process, in Hep G2 Cells (PMID 32035082)
- the compound results in decreased aromatase activity, in Breast, MCF-7 Cells (PMID 26141389)
- [Buthionine Sulfoximine results in increased susceptibility to the compound] which results in decreased ATP biosynthetic process, in Hep G2 Cells (PMID 29407385)
- the compound results in decreased ATP biosynthetic process, in Hepatocytes, Cell Line, Tumor (PMID 29407385)
- TNF protein inhibits the reaction [the compound results in increased autophagosome assembly], in Hep G2 Cells (PMID 33609687)
- the compound results in increased autophagosome assembly, in Hep G2 Cells (PMID 33609687)
- ATG5 protein affects the reaction [[the compound co-treated with TNF protein] results in increased cell death], in Hep G2 Cells (PMID 33609687)
- ATG5 protein affects the reaction [the compound results in increased cell death], in Hep G2 Cells (PMID 33609687)
- [the compound co-treated with TNF protein co-treated with IFNG protein co-treated with IL1A protein co-treated with IL6 protein co-treated with Lipopolysaccharides] results in increased cell death, in Hep G2 Cells (PMID 28733206)
- [the compound co-treated with TNF protein] results in increased cell death, in Hep G2 Cells (PMID 33609687)
- the compound results in increased cell death, in Hep G2 Cells (PMID 33609687)
- [Buthionine Sulfoximine results in increased susceptibility to the compound] which results in decreased cell growth, in Hepatocytes, Cell Line, Tumor (PMID 29407385)
- [Buthionine Sulfoximine results in increased susceptibility to the compound] which results in decreased cell growth, in Hep G2 Cells (PMID 29407385)
- ATG5 protein affects the reaction [the compound results in decreased cellular metabolic process], in Hep G2 Cells (PMID 33609687)
- TNF protein promotes the reaction [the compound results in decreased cellular metabolic process], in Hepatocytes, Cell Line, Tumor (PMID 30876886)
- TNF protein promotes the reaction [the compound results in decreased cellular metabolic process], in Hep G2 Cells (PMID 33609687)
- the compound results in decreased cellular metabolic process, in Hepatocytes, Cell Line, Tumor (PMID 30876886)
- the compound results in decreased cellular metabolic process, in Hep G2 Cells (PMID 33609687)
- ATG5 protein affects the reaction [the compound results in increased cytochrome c biosynthetic process], in Hep G2 Cells, Mitochondria (PMID 33609687)
- the compound results in increased cytochrome c biosynthetic process, in Hep G2 Cells, Mitochondria (PMID 33609687)
- [the compound affects efflux transmembrane transporter activity] which results in decreased export of Taurocholic Acid, in Hepatocytes, Cell Line, Tumor (PMID 30876886)
- the compound results in increased negative regulation of cellular metabolic process, in Hep G2 Cells (PMID 35537566)
- [[the compound results in increased positive regulation of macrophage activation] which results in increased positive regulation of leukocyte mediated cytotoxicity] which results in increased negative regulation of cellular metabolic process, in Hep G2 Cells (PMID 35537566)
- the compound results in increased negative regulation of mitotic cell cycle, in Hep G2 Cells (PMID 25748550)
- pyrazolanthrone inhibits the reaction [[the compound co-treated with TNF protein] results in increased positive regulation of apoptotic DNA fragmentation], in Hep G2 Cells (PMID 24097668)
- [the compound co-treated with TNF protein] results in increased positive regulation of apoptotic DNA fragmentation, in Hep G2 Cells (PMID 24097668)
- 4-cyclohexylmethoxy-5-nitrosopyrimidine-2,6-diamine inhibits the reaction [[TNF protein co-treated with the compound] results in increased positive regulation of cell death], in Hep G2 Cells (PMID 25748550)
- [[TNF protein co-treated with the compound] results in increased activity of ATR protein] which results in increased positive regulation of cell death, in Hep G2 Cells (PMID 25748550)
- [[TNF protein co-treated with the compound] results in increased activity of CASP3 protein] which results in increased positive regulation of cell death, in Hep G2 Cells (PMID 25748550)
- [TNF protein co-treated with the compound] results in increased positive regulation of cell death, in Hep G2 Cells (PMID 25748550)
- TNF protein promotes the reaction [the compound results in increased positive regulation of cell death], in Hep G2 Cells (PMID 25748550)
- the compound results in increased positive regulation of cell death, in Hep G2 Cells (PMID 25748550)
- U 0126 inhibits the reaction [[TNF protein co-treated with the compound] results in increased positive regulation of cell death], in Hep G2 Cells (PMID 25748550)
- the compound results in decreased positive regulation of cell population proliferation, in Hep G2 Cells (PMID 25748550)
- the compound results in increased positive regulation of ERK1 and ERK2 cascade, in Hep G2 Cells (PMID 25748550)
- U 0126 inhibits the reaction [the compound results in increased positive regulation of ERK1 and ERK2 cascade], in Hep G2 Cells (PMID 25748550)
- [the compound results in increased positive regulation of macrophage activation] which results in increased positive regulation of inflammatory response, in THP-1 Cells (PMID 35537566)
- [the compound co-treated with TNF protein] results in increased positive regulation of JNK cascade, in Hep G2 Cells (PMID 24097668)
- [the compound results in increased positive regulation of macrophage activation] which results in increased positive regulation of leukocyte mediated cytotoxicity, in THP-1 Cells (PMID 35537566)
- the compound results in increased positive regulation of macrophage activation, in THP-1 Cells (PMID 35537566)
- the compound affects protein import into nucleus, in Hep G2 Cells (PMID 32035082)
- [the compound affects protein import into nucleus] which results in increased import of RELA protein, in Hep G2 Cells (PMID 32035082)
- the compound affects the reaction [[TNF protein affects protein import into nucleus] which results in increased import of RELA protein modified form], in Hep G2 Cells (PMID 32035082)
- [ATG5 protein affects the susceptibility to the compound] which affects release of cytochrome c from mitochondria, in Hep G2 Cells, Mitochondria (PMID 33609687)

Compound: trovafloxacin (MeSH C080163)
